RHEA:51540: (S)-corytuberine synthase

Enzyme classification: EC 1.14.19.51, (S)-corytuberine synthase
Equation: (S)-reticuline + reduced [NADPH--hemoprotein reductase] + O2 = (S)-corytuberine + oxidized [NADPH--hemoprotein reductase] + 2 H2O + 2 H(+)
Left side:
- (S)-reticuline [(S)-reticulinium(1+)]: CHEBI:57873; formula C19H24NO4, charge 1; SMILES COc1ccc(C[C@H]2c3cc(O)c(OC)cc3CC[NH+]2C)cc1O
- reduced [NADPH--hemoprotein reductase]: GENERIC:11964; reactive part FMNH2 (CHEBI:57618)
- O2 [dioxygen]: CHEBI:15379; formula O2, charge 0; SMILES O=O
Right side:
- (S)-corytuberine: CHEBI:81200; formula C19H21NO4, charge 0; SMILES COc1ccc2c(c1O)-c1c(O)c(OC)cc3c1[C@H](C2)N(C)CC3
- oxidized [NADPH--hemoprotein reductase]: GENERIC:11965; reactive part FMN (CHEBI:58210)
- 2 x H2O [water]: CHEBI:15377; formula H2O, charge 0; SMILES O
- 2 x H(+) [hydron]: CHEBI:15378; formula H, charge 1; SMILES [H+]
Reaction SMILES (left to right): COC1=CC=C(C[C@H]2C3=C(C=C(OC)C(O)=C3)CC[NH+]2C)C=C1O.CC1=C(C)C=C2C(=C1)NC1=C(NC(=O)NC1=O)N2C[C@H](O)[C@H](O)[C@H](O)COP(=O)([O-])[O-].O=O>>[H][C@]12CC3=C(C(O)=C(OC)C=C3)C3=C1/C(=C\C(OC)=C/3O)CCN2C.CC1=C(C)C=C2C(=C1)/N=C1/C(=O)[N-]C(=O)N=C1N2C[C@H](O)[C@H](O)[C@H](O)COP(=O)([O-])[O-].[H]O[H].[H]O[H].[H+].[H+]
Status: approved, chemically balanced.
Gene Ontology function: GO:0102963 (S)-corytuberine synthase activity
Cross-references: MetaCyc RXN-9314

Enzymes curated in Swiss-Prot (1 proteins, 1 organisms):
- Coptis japonica (Japanese goldthread): CYP80G2, Corytuberine synthase (A8CDR5; experimental; PMID:18230623)

Literature: PMID:18230623
